Organism: Bacillus subtilis 168
Source: DBTBS 4.1

Genes
Genes Synonyms Direction Genome position Function COG ID
yycF
- 4152719..4153426

yycF-BAC  
yycG
- 4150876..4152711

vicK-STA  
yycH
- 4149519..4150886

 
yycI
- 4149667..4150509 COG4853S
yycJ
- 4148851..4149645 COG1235R
yyxA yycK, yycK - 4146591..4147793

 

Operon evidence: Northern blotting (7.4 kb transcript); transcriptional fusions
Reference: Fabret C & Hoch JA (1998), Fukuchi K, et al. (2000), BSORF
Comments: Internal promoter in front of yyxA, leading to a 1.4 kb transcript. A shorter (2.4 kb) yycFG transcript was also detected.

Promoters

No Data

Terminator

Terminator sequence Absolute position Position from stop codon Free energy [kcal/mol] Downstream of
AAAAGCAGTCTGGCATCGTTGCCAGGCTGTTTTGATATGCAAAA
     >>>>>>>>>>    <<<<<<<<<<
4147537..4147560
-969..-946
-17.6
yyxA

Regulated operon: yycFGHIJ-yyxA
